Pathway figure: Cellular calcium [Ca2+] homeostasis and signaling: Organelles and molecules that are involved in Ca2+ pathways
Paper: Ca2+ Flux: Searching for a Role in Efferocytosis of Apoptotic Cells in Atherosclerosis. Amir Tajbakhsh, et al. J Clin Med. 2019 Dec;8(12):2047. PMC6947386, F2
Automatic matches of the figure's words to Homo sapiens gene names (unchecked): STIM1, ORAI1, TRPC3, TRPC5, MCU

Caption: Cellular calcium [Ca2+] homeostasis and signaling: Organelles and molecules that are involved in Ca2+ pathways. There are several pathways which can change the amount of [Ca2+]i and subsequently alter the biology of the cell. Several types of Ca2+-dependent proteins and subtypes in the cell include the store-operated Ca2+ channels (SOCs), Ca2+ transporters, transient receptor potential channels (TRPCs), voltage-gated Ca2+ channels (VGCCs), and ligand-gated Ca2+ channels []. Furthermore, phospholipase C (PLC) and inositol 1,4,5-trisphosphate and its receptor (IP3R), the stromal-interacting molecule (STIM), are located on the membranes of the sarcoplasmic/endoplasmic reticulum. Other subcellular organelles also have a role in [Ca2+]i homeostasis of the cell, notably the mitochondrial Ca2+ uniporter (MCU) and the Ca2+/Mn2+ ATPases (SPCAs) secretory pathway of the Golgi [,,]. Ca2+ enters the cytoplasm from the ER lumen and from the extracellular fluid via channels and pumps on the plasma membrane []. LGCCs: ligand-gated Ca2+-channels; ORAI: transient receptor potential canonical; SERCA: sarco/endoplasmic reticulum Ca2+ ATPase.
